Pathway figure: Cellulose degradation pathway (top left) includes degradation pathways for oligosaccharides of different sizes: cellb (cellobiose, two monomer units), cell3, cell4, and cell5 (with three, four, and five units, respectively)
Paper: Genome-scale metabolic modeling of Ruminiclostridium cellulolyticum: a microbial cell factory for valorization of lignocellulosic biomass. Idun Burgos, et al. mSystems. 2025 Oct;10(10). PMC12542651, F2
Candidate Homo sapiens genes, from OCR of the figure and alias matching: GIP, GAL, GALC, XYLB

Caption: The cellulose degradation pathway (top left) includes degradation pathways for oligosaccharides of different sizes: cellb (cellobiose, two monomer units), cell3, cell4, and cell5 (with three, four, and five units, respectively). The arabinoxylan degradation pathway (bottom) starts with the transport of AX, AXX, A23XX, and XA23X oligosaccharides across the membrane by ABC transporters. Their degradation is illustrated with right-directed edges for xylanases (IDs starting with GHX), which act on the main chain of β-1,4-linked xylose units, and upward-directed edges for arabinoxylanases (IDs starting with GHA), which remove α-1,2- or α-1,3-linked arabinose decorations. XAX, XA23X, and AXX are intermediate products of intracellular degradation. The xyloglucan degradation pathway (top right) starts with the transport of QQQG, QQLG, QLLG, and QLGG oligosaccharides across the membrane by ABC transporters. The degradation involves a combination of β-glucosidases (GLU*), ɑ-xylosidases (XYL*), and β-galactosidases (GAL*). The β-glucosidases target the main chain of β-1,4-glucose molecules, while the others target the decorations of xylose and galactose. QQG and QG are intermediate products of intracellular degradation. Metabolite abbreviations: glc__D (D-glucose), gal (D-galactose), xyl__D (D-xylose), xylb (xylobiose), xyl3 (xylotriose), xyl4 (xylotetraose), arab__L (L-arabinose), g1p (glucose-1-phosphate), and pi (phosphate). This map was generated using Escher (39)
